Tec (MGI:MGI:98662)
Organism: Mus musculus
Type: Gene Ontology causal activity model

Annotated activities:
- Tec has protein binding; input Stap1 [PMID 11716489]
Other statements:
- Tec (located in cell-cell junction) [PMID 23793062]